MNXR200736: reaction in the MetaNetX namespace

Reaction: a staphylopine-metal complex [side 1] + H(+) [side 1] + ADP [side 1] + phosphate [side 1] = a staphylopine-metal complex [side 2] + ATP [side 1] + H2O [side 1]
Mass and charge balanced. Transport between compartments.
Compounds:
- a staphylopine-metal complex (MNXM1566338; metacycM:CPD1I0R-8)
- H(+) (MNXM1; mnx:PROTON), H, charge 1, SMILES [H+]
- ADP (MNXM40333; chebi:456216), C10H12N5O10P2, charge -3, SMILES NC1=NC=NC2=C1N=CN2[C@@H]1O[C@H](COP(=O)([O-])OP(=O)([O-])[O-])[C@@H](O)[C@H]1O
- phosphate (MNXM9; chebi:43474), HO4P, charge -2, SMILES [H]OP(=O)([O-])[O-]
- ATP (MNXM3; chebi:30616), C10H12N5O13P3, charge -4, SMILES NC1=NC=NC2=C1N=CN2[C@@H]1O[C@H](COP(=O)([O-])OP(=O)([O-])OP(=O)([O-])[O-])[C@@H](O)[C@H]1O
- H2O (WATER; mnx:WATER), H2O, charge 0, SMILES [H]O[H]

The same reaction in each source database:
- MetaCyc TRANS-RXN1I0R-36: a staphylopine-metal complex [outside] + ATP [inside] + H2O [inside] => a staphylopine-metal complex [inside] + ADP [inside] + phosphate [inside] + H+ [inside]
